A proposed model of the regulatory network of StSnRK1 in starch accumulation
A sucrose non-fermenting-1-related protein kinase 1 gene from potato, StSnRK1, regulates carbohydrate metabolism in transgenic tobacco. Feibing Wang, et al. Physiol Mol Biol Plants. 2017 Oct;23(4):933-943. PMC5671455, F12

A proposed model of the regulatory network of StSnRK1 in starch accumulation. The pathway for carbon destined for conversion to starch is shown with solid arrows and regulatory interactions are shown with broken arrows

Automatic matches of the figure's words to Homo sapiens gene names (unchecked): SMS, TBX4, SEPHS1, PDSS1, UGP2, MPG
